EC 3.1.1.13: sterol esterase (BRENDA) (part 3 of 10)

Substrates and products (continued):
- p-nitrophenyl caproate + H2O -> p-nitrophenol + capric acid; Rattus norvegicus [Sbarra 2005]
- p-nitrophenyl caprylate + H2O -> p-nitrophenol + caprylic acid (activity increases with more lipophilic substrates); Rattus sp. [Natarajan 1996]
- p-nitrophenyl hexanoate + H2O -> p-nitrophenol + hexanoic acid; Homo sapiens [Sbarra 2005]
- p-nitrophenyl hexanoate + H2O -> p-nitrophenol + hexanoic acid (53% of the activity with cholesteryl linoleate); Burkholderia cepacia [Takeda 2006]
- p-nitrophenyl laurate + H2O -> p-nitrophenol + laurate; Streptomyces sp. [Xiang 2006]
- p-nitrophenyl laurate + H2O -> p-nitrophenol + lauric acid (92% of the activity with cholesteryl linoleate); Burkholderia cepacia [Takeda 2006]
- p-nitrophenyl myristate + H2O -> p-nitrophenol + myristic acid; Streptomyces sp. [Xiang 2006]
- p-nitrophenyl myristate + H2O -> p-nitrophenol + myristic acid (100% of the activity with cholesteryl linoleate); Burkholderia cepacia [Takeda 2006]
- p-nitrophenyl octanoate + H2O -> p-nitrophenol + octanoic acid; Rattus norvegicus [Milad-Kodsi 2005]
- p-nitrophenyl octanoate + H2O -> p-nitrophenol + octanoic acid (79% of the activity with cholesteryl linoleate); Burkholderia cepacia [Takeda 2006]
- p-nitrophenyl palmitate + H2O -> p-nitrophenol + palmitic acid; Streptomyces sp., Ophiostoma piceae [Xiang 2006, Calero-Rueda 2009]
- p-nitrophenyl palmitate + H2O -> p-nitrophenol + palmitic acid (68% of the activity with cholesteryl linoleate); Burkholderia cepacia [Takeda 2006]
- p-nitrophenyl propionate + H2O -> p-nitrophenol + propionic acid (17% of the activity with cholesteryl linoleate); Burkholderia cepacia [Takeda 2006]
- p-nitrophenyl stearate + H2O -> p-nitrophenol + stearic acid (38% of the activity with cholesteryl linoleate); Burkholderia cepacia [Takeda 2006]
- p-nitrophenyllactate + H2O -> p-nitrophenol + lactic acid; Rattus sp. [Brown 1980]
- p-nitrophenylmyristate + H2O -> p-nitrophenol + myristic acid; Rattus sp. [Brown 1980]
- palmityl oleate + H2O -> palmitol + oleate; Oncorhynchus mykiss, Salmo salar [Bogevik 2008]
- retinyl palmitate + H2O <=> retinol + palmitate; Sus scrofa [Walters 2001]
- sitosterol oleate + H2O -> sitosterol + oleate (about 60% activity compared to cholesteryl oleate); Sus scrofa [Brown 2010]
- sitosterol palmitate + H2O -> sitosterol + palmitate (about 30% activity compared to cholesteryl oleate); Sus scrofa [Brown 2010]
- sitosterol stearate + H2O -> sitosterol + stearate (about 30% activity compared to cholesteryl oleate); Sus scrofa [Brown 2010]
- stigmastanol oleate + H2O -> stigmastanol + oleate (about 65% activity compared to cholesteryl oleate); Sus scrofa [Brown 2010]
- stigmastanol palmitate + H2O -> stigmastanol + palmitate (about 30% activity compared to cholesteryl oleate); Sus scrofa [Brown 2010]
- stigmastanol stearate + H2O -> stigmastanol + stearate (about 20% activity compared to cholesteryl oleate); Sus scrofa [Brown 2010]
- stigmasterol + stearate -> stigmasteryl stearate + H2O; Trichoderma sp. [Morinaga 2011]
- stigmasterol oleate + H2O -> stigmasterol + oleate (about 35% activity compared to cholesteryl oleate); Sus scrofa [Brown 2010]
- stigmasterol palmitate + H2O -> stigmasterol + palmitate (about 15% activity compared to cholesteryl oleate); Sus scrofa [Brown 2010]
- stigmasterol stearate + H2O -> stigmasterol + stearate (about 15% activity compared to cholesteryl oleate); Sus scrofa [Brown 2010]
- stigmasteryl oleate + H2O -> stigmasterol + oleate; Trichoderma sp. [Maeda 2008]
- tocopherol acetate + H2O <=> tocopherol + acetate; Sus scrofa [Walters 2001]
- triacetin + H2O -> ? + acetic acid; Homo sapiens, Rattus sp. [Hui 1993]
- triacylglycerol + H2O -> diacylglycerol + carboxylic acid; Bos taurus [Cook 1981]
- tributyrin + H2O -> dibutyrin + butyrate; Ophiostoma piceae [Calero-Rueda 2002, Calero-Rueda 2009]
- tributyrin + H2O -> dibutyrylglycerol + butanoic acid; Sus scrofa [Rudd 1987]
- triolein + H2O -> diolein + oleate; Oncorhynchus mykiss, Salmo salar, Ophiostoma piceae [Bogevik 2008, Calero-Rueda 2009]
- triolein + H2O -> diolein + oleate (best substrate); Ophiostoma piceae [Calero-Rueda 2002]
- triolein + H2O -> diolein + oleate (positional specificity for sn-2-position, lower affinity for the sn-1- and sn-3-position); Pseudomonas aeruginosa [Sugihara 2002]
- triolein + H2O -> dioleoylglycerol + oleic acid; Oryctolagus cuniculus, Bos taurus, Rattus sp., Homo sapiens [Imanaka 1984, Shand 1995, Tsujita 1993, Brown 1980, Sando 1985, Cook 1983a, Thomas 1983, Cook 1983b]
- triolein + H2O <=> dioleoylglycerol + oleic acid; Homo sapiens, Bos taurus, Rattus sp. [Tanaka 1999, Natarajan 1996]

Cofactors:
- ATP (in presence of cAMP-dependent protein kinase); Bos taurus [Cook 1983a]
- cAMP (activation only for neutral CEase); Oryctolagus cuniculus [Hajjar 1983]
- cAMP (as cofactor for cAMP-dependent protein kinase); Mus musculus, Oryctolagus cuniculus [Tomita 1996, Hajjar 1983]
- MgATP2-; Mus musculus [Tomita 1996]
- MgATP2- (activation only for neutral CEase); Oryctolagus cuniculus [Hajjar 1983]
- MgATP2- (increasing activity with addition of cAMP-dependend protein kinase); Bos taurus, Oryctolagus cuniculus [Tsujita 1993, Hajjar 1983, Cook 1983b]

Metals and ions:
- divalent metal ions do not influence the enzyme activity; Pseudomonas aeruginosa [Sugihara 2002]
- not influenced by Co2+, Cu2+, Mg2+, and Li+; Acinetobacter sp. [Du 2010]
- Ca2+ (105.2% activity at 1 mM); Acinetobacter sp. [Du 2010]
- Ca2+ (activation for neutral cholesterol esterases); Homo sapiens [Negre 1987]
- Cu2+ (1 mM, 120% of initial activity); Streptomyces griseus, Streptomyces avermitilis, Streptomyces sp. [Xiang 2007]
- K+; Rattus sp. [Tuhackovaá 1980]
- Mg2+; Rattus sp. [Tuhackovaá 1980]
- Mg2+ (activation for neutral cholesterol esterases); Homo sapiens [Negre 1987]
- Mg2+ (activation in a reaction mixture containing cAMP, protein kinase A and ATP); Mus musculus, Bos taurus [Tomita 1996, Cook 1983b]
- Mn2+ (activation for neutral cholesterol esterases); Homo sapiens [Negre 1987]
- Zn2+ (105.8% activity at 1 mM); Acinetobacter sp. [Du 2010]

Activators (+):
- enzymatic activity is not significantly affected by EDTA, sodium cholate, Triton X100 and beta-mercaptoethanol; Acinetobacter sp. [Du 2010]
- enzyme associates with mixed as well as triacylglycerol depleted droplets, enzyme activity is 2.5fold higher with mixed droplets; Homo sapiens [Zhao 2005]
- no interfacial activation; Ophiostoma piceae [Calero-Rueda 2002]
- 17beta-estradiol (enhanced hydrolysis of cholesteryl oleate in time- and dose-dependent manner); Mus musculus [Tomita 1996]
- 2,2-bis[4-(2-hydroxy-3-methacryloxypropoxy)phenyl]propane (dental restorative monomer, increase in hydrolysis reaction velocity); Bos taurus [Smith 2001]
- 2-mercaptoethanol (esterification doubled); Homo sapiens, Rattus sp. [Slotte 1986]
- 2-propanol (10% v/v, 460% of initial activity, 30% v/v, 110% of initial activity); Burkholderia cepacia [Takeda 2006]
- 3-hydroxy bile salt (dependent on, both hydrolysis and synthesis); Sus scrofa [Walters 2001]
- acetone (10% v/v, 570% of initial activity, 30% v/v, 53% of initial activity); Burkholderia cepacia [Takeda 2006]
- adekatol (4fold activation at 0.01% w/v); Fusarium oxysporum [Okawa 1977]
- albumin (slightly activating); Saccharomyces cerevisiae [Taketani 1981]
- bile salt; Homo sapiens [John 2014]
- bisphenol A bis(2,3-dihydroxypropyl) ether (metabolite of a dental restorative monomer, increase in hydrolysis reaction velocity); Bos taurus [Smith 2001]
- bisphenol A diglycidyl ether (dental restorative monomer, increase in hydrolysis reaction velocity); Bos taurus [Smith 2001]
- boracic acid (106.4% activity at 1 mM); Acinetobacter sp. [Du 2010]
- cAMP-dependent protein kinase type II (2fold activation in presence of ATP); Bos taurus [Cook 1983a, Cook 1983b]
- cAMP-dependent protein kinase type II (activation only for neutral CEase); Oryctolagus cuniculus [Hajjar 1983]
- cAMP-dependent protein kinase type II (increasing activity on cholesteryl oleate hydrolysis, increasing protein kinase synthesis due to addition of 17beta-estradiol); Mus musculus [Tomita 1996]
- cAMP-dependent protein kinase type II (increasing activity on triolein in presence of Mg-ATP2-); Bos taurus [Tsujita 1993]
- cholate (not affected by cholate up to a concentration of 5 mM, but after a gradual decrease of activity at more than 5 mM, the activity re-increases at 40 mM to reach more than twice the basal activity at 100 mM); Trichoderma sp. [Maeda 2008]
- cholate (up to 100 mM, enhancement of the activity, bile salt is absolutely required for activity); Pseudomonas aeruginosa [Sugihara 2002]
- cholic acid (0.3%, 1.5fold activation); Streptomyces avermitilis [Xiang 2007]
- cholic acid (enhances activity); Limtongozyma cylindracea [Ghosh 1991]
- cholic acid (other bile-salts not effective, form an enzymatically active hexamer); Rattus sp. [Gallo 1981]
- cholic acid (slight activation); Fusarium oxysporum [Okawa 1977]
- di-2-ethylhexyl phthalate (metabolite of a dental restorative monomer, increase in hydrolysis reaction velocity); Bos taurus [Smith 2001]
- dibutyryl cAMP (2fold stimulation); Oryctolagus cuniculus [Hajjar 1983]
- DMF (10% v/v, 540% of initial activity, 30% v/v, 98% of initial activity); Burkholderia cepacia [Takeda 2006]
- DMSO (10% v/v, 500% of initial activity, 30% v/v, 110% of initial activity); Burkholderia cepacia [Takeda 2006]
- EDTA (slight activation); Rattus sp. [van Berkel 1980]
- ethanol; Sus scrofa, Bos taurus [Stout 1985]
- ethanol (10% v/v, 580% of initial activity, 30% v/v, 98% of initial activity); Burkholderia cepacia [Takeda 2006]
- ethyl ether (slight activation at 1-3% v/v); Fusarium oxysporum [Okawa 1977]
- follicle-stimulating hormone (26fold activation after 14 days); Rattus sp. [Durham 1984]
- glucagon (2fold stimulation for neutral CEase); Oryctolagus cuniculus [Hajjar 1983]
- glycocholate (slightly activation at 40 mM); Homo sapiens [Winkler 1992]
- luteinizing hormone (stimualtes only temperature-stable enzyme); Rattus sp. [Durham 1984]
- lysophosphatidylcholine; Saccharomyces cerevisiae [Taketani 1981]
- methanol; Sus scrofa, Bos taurus [Stout 1985]
- methanol (10% v/v, 680% of initial activity, 30% v/v, 58% of initial activity); Burkholderia cepacia [Takeda 2006]
- n-butanol; Sus scrofa, Bos taurus [Stout 1985]
- n-hexane (the addition of n-hexane markedly enhances the esterification activities on all the medium- and long-chain saturated fatty acids); Trichoderma sp. [Morinaga 2011]
- NaCl (the nCEH activity in the whole cell lysates from NCEH-transfected cells is slightly stimulated by low concentrations of NaCl (6.5% at 0.05 M)); Mus musculus [Okazaki 2008]
- NaCl (the nCEH activity in the whole cell lysates from NCEH-transfected cells is slightly stimulated by low concentrations of NaCl (6.5% at 0.05M)); Homo sapiens [Okazaki 2008]
- olive oil (strongly induces enzyme production in liquid cultures, 0.5% v/v); Ophiostoma piceae [Calero-Rueda 2002]
- phosphatidylcholine (at pH 6.6); Saccharomyces cerevisiae [Taketani 1981]
- phosphatidylcholine (slightly activating); Bos taurus [Tsujita 1993]
- phosphatidylethanolamine (slightly activating); Bos taurus [Tsujita 1993]
- sodium cholate; Rattus sp., Sus scrofa [Winkler 1992, Durham 1984]
- sodium cholate (activates optimal at 40 mM); Homo sapiens [Winkler 1992]
- sodium cholate (maximal activation at 0.03-0.05% v/v); Rattus sp. [Durham 1984]
- sodium deoxycholate (slight activation); Fusarium oxysporum [Okawa 1977]
- sodium taurocholate (dependent on, both hydrolysis and synthesis); Sus scrofa [Walters 2001]
- sodium taurocholic acid; Oryctolagus cuniculus, Rattus sp., Homo sapiens [Jamry 1995, DiPersio 1992, Winkler 1992, Hajjar 1983, Hui 1993]
- sodium taurocholic acid (0.25 mM prevents aggregation of the enzyme into an inactive state, 3fold stimulation with more lipophilic substrates at 5 mM); Rattus sp. [Natarajan 1996]
- sodium taurocholic acid (absolutely required, glycocholate can fully be substituted); Rattus sp. [Tuhackovaá 1980]
- sodium taurocholic acid (activation on esterase); Homo sapiens, Bos taurus [Tanaka 1999]
- sodium taurocholic acid (less effective to stimulation than phosphatidylcholine); Saccharomyces cerevisiae [Taketani 1981]
- sodium taurocholic acid (modulate lack of bile salt effect on fatty acid recognition); Rattus sp. [Feaster 1996]
- sodium taurocholic acid (modulates both the steroid and fatty acid binding sites); Sus scrofa [Feaster 1996]
- sodium taurocholic acid (optimal concentration for acid cholesteryl esterase at 2.5-5.0 mM/l, for neutral cholesteryl esterase at 0.1-1.0 mM/l); Homo sapiens [Negre 1987]
- sodium taurocholic acid (slightly activation at 40 mM); Homo sapiens [Winkler 1992]
- sodium taurocholic acid (strongly activated lipase); Bos taurus [Tanaka 1999]
- taurocholate (activates CRL3, not CRL1); Limtongozyma cylindracea [Stoddard Hatch 2002]
- taurocholate (increasing the bile salt concentration (0-50 mM taurocholate) in assay mixture using desalted extracts gives a correlated increase in the hydrolase activity up to 20 mM and remains more or less constant at a higher concentration of bile); Salmo salar [Bogevik 2008]
- taurocholate (up to 100 mM, enhancement of the activity, bile salt is absolutely required for activity); Pseudomonas aeruginosa [Sugihara 2002]
- Trihydroxy bile salts; Sus scrofa, Rattus sp. [Feaster 1997]
- Trihydroxy bile salts (lead to conversion of enzyme tetramers into monomers); Rattus sp. [Tuhackovaá 1980]
- Triton X-100 (0.3%, 1.55fold activation); Streptomyces sp. [Xiang 2007]
- Triton X-100 (0.3%, 5fold activation); Streptomyces griseus, Streptomyces avermitilis [Xiang 2007]
- Triton X-100 (0.3%, about 50% activation); Streptomyces sp. [Xiang 2006]
- Triton X-100 (5fold activation at 0.01% w/v); Fusarium oxysporum [Okawa 1977]
- Triton X-100 (activating by low concentrations); Saccharomyces cerevisiae [Taketani 1981]
- Tween 80 (0.3%, 3fold activation); Streptomyces avermitilis [Xiang 2007]

Inhibitors (-):
- 5,6-benzoflavones as cholesterol esterase inhibitors, synthesis, biological evaluation, and molecular docking studies. NMR structure analysis of the compounds. In silico absorption, distribution, metabolism, and excretion (ADME) properties of 5,6-benzoflavone derivatives, overview; Homo sapiens [Singh 2018]
- benzoflavones as cholesterol esterase inhibitors, synthesis, biological evaluation, and molecular protein-ligand docking studies using the active site structure of the human CEase (PDB ID 1F6W), overview. 7,8-benzoflavone derivatives are synthesized and evaluated for their inhibitory potential against cholesterol esterase; Homo sapiens [Singh 2017]
- bitter melon aqueous extracts inhibits pancreatic cholesterol esterase in vitro and reduces cholesterol micellar solubility, decrease of alpha-helix contents, increase of beta-sheet and exposure of aromatic amino acid residuals; Homo sapiens [Su 2016]
- inactivation of the hormone-sensitive lipase HSL by homologous recombination leads to 98% reduction of cholesteryl esterase activity; Rattus norvegicus [Kraemer 2002]
- no inhibition by Na+, Ag+, NH4+, Mg2+, Ca2+, Zn2+, Pb2+, NaN3, KCN, 2-mercaptoethanol, and PMSF; Ophiostoma piceae [Calero-Rueda 2002]
- no inhibition by iodoacetic acid, DTNB, EDTA and tetranitromethane; Pseudomonas aeruginosa [Sugihara 2002]
- not inhibited by 2-(4-methoxyphenyl)-6-nitro-4-phenylquinoline; Sus scrofa [Muscia 2014]
- not inhibited by 4-oxo-2-phenyl-4H-1-benzopyran-6-yl phosphoric acid dimethyl ester; Sus scrofa [Wei 2014]
- not inhibited by orlistat and benzil; Mus musculus [Sakai 2014]
- not inhibited by phenylmethylsulfonyl fluoride, (1 mM); Acinetobacter sp. [Du 2010]
- not inhibitory: phenylmethylsulfonylfluoride; Streptomyces sp. [Xiang 2006]
- omega-phthalimidoalkyl aryl ureas as potent and selective inhibitors of cholesterol esterase, synthesis and inhibitory potencies. The urea motif with an attached 3,5-bis(trifluoromethyl)phenyl group and the aromatic character of the omega-phthalimide residue are most important for inhibitory activity. In addition, an alkyl chain composed of three or four methylene groups, connecting the urea and phthalimide moieties, is an optimal spacer for inhibitors, Structure-activity relationships depending on the spacer length and urea/amide motif, overview; Mus musculus [Dato 2018]
- omega-phthalimidoalkyl aryl ureas as potent and selective inhibitors of cholesterol esterase, synthesis and inhibitory potencies. The urea motif with an attached 3,5-bis(trifluoromethyl)phenyl group and the aromatic character of the omega-phthalimide residue are most important for inhibitory activity. In addition, an alkyl chain composed of three or four methylene groups, connecting the urea and phthalimide moieties, is an optimal spacer for inhibitors. Structure-activity relationships depending on the spacer length and urea/amide motif, overview; Homo sapiens [Dato 2018]
- pKi values of cardiovascular drug inhibitors such as lovastatin, simvastatin, amlodipine, besylate, nifedipine, and hydralazine hydrochloride correlate with their molecular weight; Bos taurus [Chiou 2006]
- substituted 6-chloro-2-pyrones can be simple reversible inhibitors or irreversible active site inhibitors where an active site nucleophile attacks the 6-postion of the pyrone with release of chloride; Mesocricetus auratus [Heidrich 2004]
- (+)-AS115 (non-selective inhibitor); Mus musculus [Sakai 2014]
- (-)-AS115 (non-selective inhibitor); Mus musculus [Sakai 2014]
- (1-ethoxy-7-methoxy-1-oxido-1H-2,1-benzoxaphosphinin-3-yl)methanol; Sus scrofa [Li 2010]
- (1R, alphaR)-2'-N-alpha-methylbenzylcarbamyl-1,1'-bi-2-naphthol; Bos taurus [Chiou 2005]
- (1R, alphaS)-2'-N-alpha-methylbenzylcarbamyl-1,1'-bi-2-naphthol; Bos taurus [Chiou 2005]
- (1S, alphaR)-2'-N-alpha-methylbenzylcarbamyl-1,1'-bi-2-naphthol; Bos taurus [Chiou 2005]
- (1S, alphaS)-2'-N-alpha-methylbenzylcarbamyl-1,1'-bi-2-naphthol; Bos taurus [Chiou 2005]
- (R)-2'-N-butylcarbamyl-1,1'-bi-naphthol; Bos taurus [Chiou 2005]
- (R)-endo-2-norbornyl-N-n-butyl-carbamate; Sus scrofa [Lin 2011]
- (R)-exo-2-norbornyl-N-n-butylcarbamate (the R-enantiomer is 6.8times more potent than the S-enantiomer); Sus scrofa [Lin 2011]
- (S)-2'-N-butylcarbamyl-1,1'-bi-naphthol; Bos taurus [Chiou 2005]
- (S)-endo-2-norbornyl-N-n-butyl-carbamate (the S-enantiomer is 4.6times more potent than the R-enantiomer); Sus scrofa [Lin 2011]
- (S)-exo-2-norbornyl-N-n-butylcarbamate; Sus scrofa [Lin 2011]
- 1-ethoxy-3-phenyl-1H-2,1-benzoxaphosphinine 1-oxide; Sus scrofa [Li 2010]
- 1-ethoxy-3-phenyl-4-(phenylethynyl)-1H-2,1-benzoxaphosphinine 1-oxide; Sus scrofa [Li 2010]
- 1-ethoxy-4-iodo-3-phenyl-1H-2,1-benzoxaphosphinine 1-oxide; Sus scrofa [Li 2010]
- 1-ethoxy-4-iodo-7-methoxy-3-phenyl-1H-2,1-benzoxaphosphinine 1-oxide; Sus scrofa [Li 2010]
- 1-ethoxy-7-methoxy-3-phenyl-1H-2,1-benzoxaphosphinine 1-oxide; Sus scrofa [Li 2010]
- 2'-[(phenylcarbamoyl)oxy]biphenyl-2-yl octadecylcarbamate; Homo sapiens [John 2011]
- 2-(1H-indol-3-yl)-6-nitro-4-phenylquinoline (competitive mixed-type inhibitor); Sus scrofa [Muscia 2014]
- 2-(2,3-dichlorophenyl)-4H-naphtho[1,2-b]pyran-4-one; Homo sapiens [Singh 2017]
- 2-(2,4-difluorophenyl)-4H-naphtho[1,2-b]pyran-4-one; Homo sapiens [Singh 2017]
- 2-(2,4-dimethoxyphenyl)-4H-naphtho[1,2-b]pyran-4-one; Homo sapiens [Singh 2017]
- 2-(2,5-difluorophenyl)-4H-naphtho[1,2-b]pyran-4-one; Homo sapiens [Singh 2017]
- 2-(2,6-difluorophenyl)-4H-naphtho[1,2-b]pyran-4-one; Homo sapiens [Singh 2017]
- 2-(2-bromophenyl)-4H-naphtho[1,2-b]pyran-4-one; Homo sapiens [Singh 2017]
- 2-(2-fluorophenyl)-4H-naphtho[1,2-b]pyran-4-one; Homo sapiens [Singh 2017]
- 2-(2-iodophenyl)-4H-naphtho[1,2-b]pyran-4-one; Homo sapiens [Singh 2017]
- 2-(3,4-difluorophenyl)-4H-naphtho[1,2-b]pyran-4-one; Homo sapiens [Singh 2017]
- 2-(3,4-dihydroxyphenyl)-3,5,7-trihydroxy-4H-chromen-4-one; Sus scrofa [Wei 2014]
- 2-(3,4-dihydroxyphenyl)-5,7-dihydroxy-4H-chromen-4-one; Sus scrofa [Wei 2014]
- 2-(3,4-dimethoxyphenyl)-4H-naphtho[1,2-b]pyran-4-one; Homo sapiens [Singh 2017]
- 2-(3,5-difluorophenyl)-4H-naphtho[1,2-b]pyran-4-one (mixed-type inhibition. A-12 fits well in the catalytic site and is stabilized by hydrophobic interactions. It completely blocks the catalytic assembly of the enzyme and prevents it to participate in ester hydrolysis mechanism. The favorable binding confor); Homo sapiens [Singh 2017]
- 2-(3,5-dinitrophenyl)-4H-naphtho[1,2-b]pyran-4-one; Homo sapiens [Singh 2017]
- 2-(3-bromophenyl)-4H-naphtho[1,2-b]pyran-4-one; Homo sapiens [Singh 2017]
- 2-(3-bromophenyl)-6-chloro-4-phenylquinoline; Sus scrofa [Muscia 2014]
- 2-(3-bromophenyl)-6-nitro-4-phenylquinoline; Sus scrofa [Muscia 2014]
- 2-(3-chlorophenyl)-4H-naphtho[1,2-b]pyran-4-one; Homo sapiens [Singh 2017]
- 2-(3-fluorophenyl)-4H-naphtho[1,2-b]pyran-4-one; Homo sapiens [Singh 2017]
- 2-(3-methoxyphenyl)-4H-naphtho[1,2-b]pyran-4-one; Homo sapiens [Singh 2017]
- 2-(3-nitrophenyl)-4H-naphtho[1,2-b]pyran-4-one; Homo sapiens [Singh 2017]
- 2-(4-bromophenyl)-4H-naphtho[1,2-b]pyran-4-one; Homo sapiens [Singh 2017]
- 2-(4-fluorophenyl)-4H-naphtho[1,2-b]pyran-4-one; Homo sapiens [Singh 2017]
- 2-(4-hydroxyphenyl)-6-nitro-4-phenylquinoline; Sus scrofa [Muscia 2014]
- 2-(4-iodophenyl)-4H-naphtho[1,2-b]pyran-4-one; Homo sapiens [Singh 2017]
- 2-(4-methoxyphenyl)-4H-naphtho[1,2-b]pyran-4-one; Homo sapiens [Singh 2017]
- 2-(4-methylphenyl)-4H-naphtho[1,2-b]pyran-4-one; Homo sapiens [Singh 2017]
- 2-(4-methylphenyl)-6-nitro-4-phenylquinoline; Sus scrofa [Muscia 2014]
- 2-(4-nitrophenyl)-4H-naphtho[1,2-b]pyran-4-one; Homo sapiens [Singh 2017]
- 2-(5,6,7,8)-tetrahydronaphthyl-N-hexyl carbamate (biphasic inhibition time-course); Rattus sp. [Feaster 1997]
- 2-(diethylamino)-4H-(1)benzothieno(2,3-d)(1,3)oxazin-4-one; Bos taurus [Pietsch 2005]
- 2-(diethylamino)-4H-3,1-benzoxazin-4-one (substrate inhibitor); Bos taurus [Pietsch 2002]
- 2-(diethylamino)-4H-thieno[2,3-d][1,3]oxazin-4-one (substrate inhibitor); Bos taurus [Pietsch 2002]
- 2-(diethylamino)-4H-thieno[2,3-d][1,3]thiazin-4-one (substrate inhibitor); Bos taurus [Pietsch 2002]
- 2-(diethylamino)-5,6,7,8-tetrahydro-4H-[1]benzothieno[2,3-d][1,3]oxazin-4-one (substrate inhibitor); Bos taurus [Pietsch 2002]
- 2-(diethylamino)-5,6-dimethyl-4H-thieno(2,3-d)(1,3)oxazin-4-one; Bos taurus [Pietsch 2005]
- 2-(diethylamino)-5-isopropyl-4H-thieno(2,3-d)(1,3)oxazin-4-one; Bos taurus [Pietsch 2005]
- 2-(diethylamino)-5-methyl-5,6,7,8-tetrahydro-4H-(1)benzothieno(2,3-d)(1,3)oxazin-4-one; Bos taurus [Pietsch 2005]
- 2-(diethylamino)-6,7,8,9-tetrahydro-4H,5H-cyclohepta(4,5)thieno(2,3-d)(1,3)oxazin-4-one; Bos taurus [Pietsch 2005]
- 2-(diethylamino)-6,7-dihydro-4H,5H-cyclopenta(4,5)thieno(2,3-d)(1,3)oxazin-4-one (i.e. DO-3, significant inhibition of cleavage of cholesteryl esters in high density lipoproteins); Bos taurus [Zschornig 2005]
- 2-(diethylamino)-6,7-dihydro-4H,5H-cyclopenta[4,5]thieno[2,3-d][1,3]oxazin-4-one (substrate inhibitor); Bos taurus [Pietsch 2002]
- 2-(diethylamino)-6,7-dihydro-4H,5H-cyclopenta[4,5]thieno[2,3-d][1,3]thiazin-4-one (substrate inhibitor); Bos taurus [Pietsch 2002]
- 2-(dimethylamino)-1,2,5,6,7,8-hexahydro-4H-(1)benzothieno(2,3-d)(1,3)oxazin-4-one; Bos taurus [Pietsch 2005]
- 2-(dimethylamino)-1,5,6,7-tetrahydro-2H,4H-cyclopenta(4,5)thieno(2,3-d)(1,3)oxazin-4-one; Bos taurus [Pietsch 2005]

References:
[Imanaka 1984] Imanaka, T.; Amanuma-Muto, K.; Ohkuma, S.; Takano, T. Characterization of lysosomal acid lipase purified from rabbit liver (1984), J. Biochem., 96, 1089-1101.
[Tanaka 1999] Tanaka, H.; Mierau, I.; Ito, F. Purification and characterization of bovine pancreatic bile salt-activated lipase (1999), J. Biochem., 125, 883-890.
[Feaster 1996] Feaster, S.R.; Lee, K.; Baker, N.; Hui, D.Y.; Quinn, D.M. Molecular recognition by cholesterol esterase of active site ligands: structure-reactivity effects for inhibition by aryl carbamates and subsequent carbamylenzyme turnover (1996), Biochemistry, 35, 16723-16734.
[Natarajan 1996] Natarajan, R.; Ghosh, S.; McLean Grogan, W. Catalytic properties of the purified rat hepatic cytosolic cholesteryl ester hydrolase (1996), Biochem. Biophys. Res. Commun., 225, 413-419.
[Jamry 1995] Jamry, W.; Sasser, T.; Vijaya Kumar, B. Purification and identification of two distinct isoforms of rabbit pancreatic cholesterol esterase (1995), Int. J. Biochem. Cell Biol., 27, 415-423.
[Shand 1995] Shand, J.H.; West, D.W. Inhibition of neutral cholesteryl ester hydrolase by the glycolytic enzyme enolase. Is this a secondary function of enolase? (1995), Lipids, 30, 763-770.
[Tsujita 1993] Tsujita,T.; Okuda, H. Hydrolysis of cholesteryl oleate liquid crystals by hormon-sensitive lipase (1993), J. Biochem., 113, 264-269.
[Ghosh 1991] Ghosh, D.; Erman, M.; Duax, W.L. Crystallization and preliminary diffraction analysis of cholesterol esterase from Candida cylindracea (1991), J. Steroid Biochem. Mol. Biol., 38, 663-665.
[Tomita 1996] Tomita, T.; Sawamura, F.; Uetsuka, R.; Chiba, T.; Miura, S.; Ikeda, M.; Tomita, I. Inhibition of cholesterylester accumulation by 17beta-estradiol in macrophages through activation of neutral cholesterol esterase (1996), Biochim. Biophys. Acta, 1300, 210-218.
[DiPersio 1992] DiPersio, L.P.; Kissel, J.A.; Hui, D.Y. Purification of pancreatic cholesterol esterase expressed in recombinant baculovirus-infected Sf9 cells (1992), Protein Expr. Purif., 3, 114-120.
[Winkler 1992] Winkler, K.E.; Harrison, E.H.; Marsh, J.B.; Glick, J.M. Characterization of a bile salt-dependent cholesteryl ester hydrolase activity secreted from HepG2 cells (1992), Biochim. Biophys. Acta, 1126, 151-158.
[Negre 1987] Negre, A.; Salvayre, R.; Rogalle, P.; Dang, Q.Q.; Douste-Blazy, L. Acyl-chain specificity and properties of cholesterol esterases from normal and Wolman lymphoid cell lines (1987), Biochim. Biophys. Acta, 918, 76-82.
[Tuhackovaá 1980] Tuhackovaá, Z.; Kriz, O.; Hradec, J. Purification and some properties of a cholesterol esterase from rat liver (1980), Biochim. Biophys. Acta, 617, 439-445.
[Brown 1980] Brown, W.J.; Sgoutas, D.S. Purification of rat liver lysosomal cholesteryl ester hydrolase (1980), Biochim. Biophys. Acta, 617, 305-317.
[Slotte 1986] Slotte, J.P.; Ekman, S. Synthesis and hydrolysis of cholesteryl esters by isolated rat-liver lysosomes and cell-free extracts of human lung fibroblasts (1986), Biochim. Biophys. Acta, 879, 221-228.
[Sando 1985] Sando, G.N.; Rosenbaum, L.M. Human lysosomal acid lipase/cholesteryl ester hydrolase. Purification and properties of the form secreted by fibroblasts in microcarrier culture (1985), J. Biol. Chem., 260, 15186-15193.
[Feaster 1997] Feaster, S.R.; Quinn, D.M. Mechanism-based inhibitors of mammalian cholesterol esterase (1997), Methods Enzymol., 286, 231-252.
[Stout 1985] Stout, J.S.; Sutton, L.D.; Quinn, D.M. Acylenzyme mechanism and solvent isotope effects for cholesterol esterase-catalyzed hydrolysis of p-nitrophenyl butyrate (1985), Biochim. Biophys. Acta, 837, 6-12.
[Durham 1984] Durham, L.A.; McLean Grogan, W. Characterization of multiple forms of cholesteryl ester hydrolase in the rat testis (1984), J. Biol. Chem., 259, 7433-7438.
[Cook 1983a] Cook, K.G.; Colbran, R.J.; Snee, J.; Yeaman, S.J. Cytosolic cholesterol ester hydrolase from bovine corpus luteum. Its purification, identification, and relationship to hormone-sensitive lipase (1983), Biochim. Biophys. Acta, 752, 46-53.
[Hajjar 1983] Hajjar, D.P.; Minick, C.R.; Fowler, S. Arterial neutral cholesteryl esterase. A hormone-sensitive enzyme distinct from lysosomal cholesteryl esterase (1983), J. Biol. Chem., 258, 192-198.
[Thomas 1983] Thomas, D.G.; Yeaman, S.J. Partial purification and characterization of bovine testicular cholesteryl ester hydrolase (1983), Biochem. Soc. Trans., 11, 704.
[Cook 1983b] Cook, K.G.; Colbran, R.J.; Yeaman, S.J. The identity of the cholesteryl ester hydrolase of bovine corpus luteum (1983), Biochem. Soc. Trans., 11, 703.
[Rudd 1987] Rudd, E.A.; Mizuno, N.K.; Brockman, H.L. Isolation of two forms of carboxylester lipase (cholesterol esterase) from porcine pancreas (1987), Biochim. Biophys. Acta, 918, 106-114.
[Cook 1981] Cook, K.G.; Lee, F.T.; Yeaman, S.J. Hormone-sensitive cholesterol ester hydrolase of bovine adrenal cortex: identification of the enzyme protein (1981), FEBS Lett., 132, 10-14.
[Gallo 1981] Gallo, L.L. Sterol ester hydrolase from rat pancreas (1981), Methods Enzymol., 71, 664-674.
[Taketani 1981] Taketani, S.; Nishino, T.; Katsuki, H. Purification and properties of sterol-ester hydrolase from Saccharomyces cerevisiae (1981), J. Biochem., 89, 1667-1673.
[Okawa 1977] Okawa, Y.; Yamaguchi, T. Studies on sterol-ester hydrolase from Fusarium oxysporum. I. Partial purification and properties (1977), J. Biochem., 81, 1209-1215.
[van Berkel 1980] van Berkel, T.J.C.; Vaandrager H.; Kruijt, J.K.; Koster, J.F. Characteristics of acid lipase and acid cholesteryl esterase activity in parenchymal and non-parenchymal rat liver cells (1980), Biochim. Biophys. Acta, 617, 446-457.
[Hui 1993] Hui, D.Y.; Hayakawa, K.; Oizum, J. Lipoamidase activity in normal and mutagenized pancreatic cholesterol esterase (bile salt-stimulated lipase) (1993), Biochem. J., 291, 65-69.
[Smith 2001] Smith, R.E.; Burmaster, S.; Glaros, A.G.; Eick, J.D.; Walde, P.; Kostoryz, E.L.; Yourtee, D.M. Aromatic dental monomers affect the activity of cholesterol esterase (2001), Biochim. Biophys. Acta, 1550, 100-106.
[Stoddard Hatch 2002] Stoddard Hatch, M.; Brown, W.M.; Deck, J.A.; Hunsaker, L.A.; Deck, L.M.; Vander Jagt, D.L. Inhibition of yeast lipase (CRL1) and cholesterol esterase (CRL3) by 6-chloro-2-pyrones: comparison with porcine cholesterol esterase (2002), Biochim. Biophys. Acta, 1596, 381-391.
[Calero-Rueda 2002] Calero-Rueda, O.; Plou, F.J.; Ballesteros, A.; Martinez, A.T.; Martinez, M.J. Production, isolation and characterization of a sterol esterase from Ophiostoma piceae (2002), Biochim. Biophys. Acta, 1599, 28-35.
[Sugihara 2002] Sugihara, A.; Shimada, Y.; Nomura, A.; Terai, T.; Imayasu, M.; Nagai, Y.; Nagao, T.; Watanabe, Y.; Tominaga, Y. Purification and characterization of a novel cholesterol esterase from Pseudomonas aeruginosa, with its application to cleaning lipid-stained contact lenses (2002), Biosci. Biotechnol. Biochem., 66, 2347-2355.
[Heidrich 2004] Heidrich, J.E.; Contos, L.M.; Hunsaker, L.A.; Deck, L.M.; Vander Jagt, D.L. Inhibition of pancreatic cholesterol esterase reduces cholesterol absorption in the hamster (2004), BMC Pharmacol., 4, 5.
[Kraemer 2002] Kraemer, F.B.; Shen, W.J.; Natu, V.; Patel, S.; Osuga, J.; Ishibashi, S.; Azhar, S. Adrenal neutral cholesteryl ester hydrolase: identification, subcellular distribution, and sex differences (2002), Endocrinology, 143, 801-806.
[Pietsch 2002] Pietsch, M.; Gutschow, M. Alternate substrate inhibition of cholesterol esterase by thieno[2,3-d][1,3]oxazin-4-ones (2002), J. Biol. Chem., 277, 24006-24013.
[Walters 2001] Walters, M.P.; Conway, S.P. Cholesterol esterase activities in commercial pancreatic enzyme preparations and implications for use in pancreatic insufficient cystic fibrosis (2001), J. Clin. Pharm. Ther., 26, 425-431.
[Milad-Kodsi 2005] Milad-Kodsi, E.; Langston, T.B.; Gergis, M.R.; Grogan, W.M. Acidic residues emulate a phosphorylation switch to enhance the activity of rat hepatic neutral cytosolic cholesterol esterase (2005), Biochim. Biophys. Acta, 1734, 62-73.
[Sbarra 2005] Sbarra, V.; Ristorcelli, E.; Petit-Thevenin, J.L.; Teissedre, P.L.; Lombardo, D.; Verine, A. In vitro polyphenol effects on activity, expression and secretion of pancreatic bile salt-dependent lipase (2005), Biochim. Biophys. Acta, 1736, 67-76.
[Chiou 2005] Chiou, S.Y.; Lai, C.Y.; Lin, L.Y.; Lin, G. Probing stereoselective inhibition of the acyl binding site of cholesterol esterase with four diastereomers of 2'-N-alpha-methylbenzylcarbamyl-1, 1'-bi-2-naphthol (2005), BMC Biochem., 6, 17.
[Takeda 2006] Takeda, Y.; Aono, R.; Doukyu, N. Purification, characterization, and molecular cloning of organic-solvent-tolerant cholesterol esterase from cyclohexane-tolerant Burkholderia cepacia strain ST-200 (2006), Extremophiles, 10, 269-177.
[Xiang 2006] Xiang, H.; Takaya, N.; Hoshino, T. Novel cholesterol esterase secreted by Streptomyces persists during aqueous long-term storage (2006), J. Biosci. Bioeng., 101, 19-25.
[Zhao 2005] Zhao, B.; Fisher, B.J.; St Clair, R.W.; Rudel, L.L.; Ghosh, S. Redistribution of macrophage cholesteryl ester hydrolase from cytoplasm to lipid droplets upon lipid loading (2005), J. Lipid Res., 46, 2114-2121.
[Zschornig 2005] Zschornig, O.; Pietsch, M.; Suss, R.; Schiller, J.; Gutschow, M. Cholesterol esterase action on human high density lipoproteins and inhibition studies: detection by MALDI-TOF MS (2005), J. Lipid Res., 46, 803-811.
[Pietsch 2005] Pietsch, M.; Gutschow, M. Synthesis of tricyclic 1,3-oxazin-4-ones and kinetic analysis of cholesterol esterase and acetylcholinesterase inhibition (2005), J. Med. Chem., 48, 8270-8288.
[Xiang 2007] Xiang, H.; Masuo, S.; Hoshino, T.; Takaya, N. Novel family of cholesterol esterases produced by actinomycetes bacteria (2007), Biochim. Biophys. Acta, 1774, 112-120.
[Chiou 2006] Chiou, S.Y.; Lai, G.W.; Lin, L.Y.; Lin, G. Kinetics and mechanisms of cholesterol esterase inhibition by cardiovascular drugs in vitro (2006), Indian J. Biochem. Biophys., 43, 52-55.
[Bogevik 2008] Bogevik, A.S.; Tocher, D.R.; Waagboe, R.; Olsen, R.E. Triacylglycerol-, wax ester- and sterol ester-hydrolases in midgut of Atlantic salmon (Salmo salar) (2008), Aquac. Nutr., 14, 93-98.
[Okazaki 2008] Okazaki, H.; Igarashi, M.; Nishi, M.; Sekiya, M.; Tajima, M.; Takase, S.; Takanashi, M.; Ohta, K.; Tamura, Y.; Okazaki, S.; Yahagi, N.; Ohashi, K.; Amemiya-Kudo, M.; Nakagawa, Y.; Nagai, R.; Kadowaki, T.; Osuga, J.; Ishibashi, S. Identification of neutral cholesterol ester hydrolase, a key enzyme removing cholesterol from macrophages (2008), J. Biol. Chem., 283, 33357-33364.
[Maeda 2008] Maeda, A.; Mizuno, T.; Bunya, M.; Sugihara, S.; Nakayama, D.; Tsunasawa, S.; Hirota, Y.; Sugihara, A. Characterization of novel cholesterol esterase from Trichoderma sp. AS59 with high ability to synthesize steryl esters (2008), J. Biosci. Bioeng., 105, 341-349.
[Calero-Rueda 2009] Calero-Rueda, O.; Barba, V.; Rodriguez, E.; Plou, F.; Martinez, A.T.; Martinez, M.J. Study of a sterol esterase secreted by Ophiostoma piceae: sequence, model and biochemical properties (2009), Biochim. Biophys. Acta, 1794, 1099-1106.
[Li 2010] Li, B.; Zhou, B.; Lu, H.; Ma, L.; Peng, A.Y. Phosphaisocoumarins as a new class of potent inhibitors for pancreatic cholesterol esterase (2010), Eur. J. Med. Chem., 45, 1955-1963.
[Morinaga 2011] Morinaga, N.; Maeda, A.; Mizuno, T.; Bunya, M.; Sugihara, S.; Sugihara, A. Synthesis of fatty acid sterol esters using cholesterol esterase from Trichoderma sp. AS59 (2011), Enzyme Microb. Technol., 48, 498-504.
[Du 2010] Du, L.; Huo, Y.; Ge, F.; Yu, J.; Li, W.; Cheng, G.; Yong, B.; Zeng, L.; Huang, M. Purification and characterization of novel extracellular cholesterol esterase from Acinetobacter sp. (2010), J. Basic Microbiol., 50 Suppl 1, S30-S36.
[John 2011] John, S.; Thangapandian, S.; Sakkiah, S.; Lee, K.W. Discovery of potential pancreatic cholesterol esterase inhibitors using pharmacophore modelling, virtual screening, and optimization studies (2011), J. Enzyme Inhib. Med. Chem., 26, 535-545.
[Brown 2010] Brown, A.; Hang, J.; Dussault, P.; Carr, T. Plant sterol and stanol substrate specificity of pancreatic cholesterol esterase (2010), J. Nutr. Biochem., 21, 736-740.
[Lin 2011] Lin, M.C.; Yeh, S.J.; Chen, I.R.; Lin, G. Stereoselective inhibition of cholesterol esterase by enantiomers of exo- and endo-2-norbornyl-N-n-butylcarbamates (2011), Protein J., 30, 220-227.
[Muscia 2014] Muscia, G.C.; Hautmann, S.; Buldain, G.Y.; Asis, S.E.; Guetschow, M. Synthesis and evaluation of 2-(1H-indol-3-yl)-4-phenylquinolines as inhibitors of cholesterol esterase (2014), Bioorg. Med. Chem. Lett., 24, 1545-1549.
[Wei 2014] Wei, Y.; Peng, A.Y.; Wang, B.; Ma, L.; Peng, G.; Du, Y.; Tang, J. Synthesis and biological evaluation of phosphorylated flavonoids as potent and selective inhibitors of cholesterol esterase (2014), Eur. J. Med. Chem., 74, 751-758.
[Sakai 2014] Sakai, K.; Igarashi, M.; Yamamuro, D.; Ohshiro, T.; Nagashima, S.; Takahashi, M.; Enkhtuvshin, B.; Sekiya, M.; Okazak, H.; Osuga, J.I.; Ishibashi, S. Critical role of neutral cholesteryl ester hydrolase 1 in cholesteryl ester hydrolysis in murine macrophages (2014), J. Lipid Res., 55, 2033-2040.
[John 2014] John, S.; Thangapandian, S.; Lazar, P.; Son, M.; Park, C.; Lee, K.W. New insights in the activation of human cholesterol esterase to design potent anti-cholesterol drugs (2014), Mol. Divers., 18, 119-131.
[Singh 2017] Singh, H.; Singh, J.V.; Gupta, M.K.; Singh, P.; Sharma, S.; Nepali, K.; Bedi, P.M.S. Benzoflavones as cholesterol esterase inhibitors Synthesis, biological evaluation and docking studies (2017), Bioorg. Med. Chem. Lett., 27, 850-854 .
[Dato 2018] Dato, F.M.; Sheikh, M.; Uhl, R.Z.; Schueller, A.W.; Steinkrueger, M.; Koch, P.; Neudoerfl, J.M.; Guetschow, M.; Goldfuss, B.; Pietsch, M. omega-Phthalimidoalkyl aryl ureas as potent and selective inhibitors of cholesterol esterase (2018), ChemMedChem, 13, 1833-1847 .
[Su 2016] Su, J.; Wang, H.; Ma, C.; Liu, C.; Gao, C.; Nie, R.; Tanver Rahman, M.R. Hypocholesterolaemic mechanism of bitter melon aqueous extracts via inhibition of pancreatic cholesterol esterase and reduction of cholesterol micellar solubility (2016), Int. J. Food Sci. Nutr., 67, 20-28 .
[Singh 2018] Singh, J.V.; Kaur, A.; Bhagat, K.; Gupta, M.K.; Singh, M.; Singh, H.; Bedi, P.M.S. 5,6-Benzoflavones as cholesterol esterase inhibitors synthesis, biological evaluation and docking studies (2018), MedChemComm, 9, 490-502 .